Clps (MGI:MGI:88421)
Organism: Mus musculus
Type: Gene Ontology causal activity model

Annotated activities:
- Clps acts causally upstream of or within response to bacterium [expression pattern: PMID 23012479]